CDKN1A-TP53-CDK1-PCNA complex
Homo sapiens, CORUM

Purification: experimental interaction detection
Reference: PMID 7624128

Subunits (3):
- TP53 (tumor protein p53): Cellular tumor antigen p53
- CDKN1A (cyclin dependent kinase inhibitor 1A): Cyclin-dependent kinase inhibitor 1
- CDK1 (cyclin dependent kinase 1): Cyclin-dependent kinase 1
